ginsenoside C-O (cpd33334) in ModelSEED biochemistry

formula C47H80O17, charge 0, mass 917.139; SMILES CC(C)=CCCC(C)(O[C@@H]1O[C@H](CO[C@@H]2OC[C@H](O)[C@H](O)[C@H]2O)[C@@H](O)[C@H](O)[C@H]1O)[C@H]1CC[C@]2(C)[C@@H]1[C@H](O)C[C@@H]1[C@@]3(C)CC[C@H](O[C@@H]4O[C@H](CO)[C@@H](O)[C@H](O)[C@H]4O)C(C)(C)[C@@H]3CC[C@]12C; InChIKey ZTQSADJAYQOCDD-FDDSVCGKSA-N

MetaCyc CPD-15458

Formed in:
- H2O + ginsenoside Rb2 => D-Glucose + ginsenoside C-O (rxn44880)
Consumed in:
- H2O + ginsenoside C-O => D-Glucose + ginsenoside C-Y (rxn42584)